# BUD13 (BUD13 spliceosome associated protein)

Organism: Homo sapiens
Source: PhosphoSitePlus regulatory sites

Modified sites with a known effect (1):
- T159 phosphorylation: PRRARHDtPDPSPLR | function: molecular association, regulation | process: carcinogenesis, induced; cell growth, induced | protein binding: FBXW7 (disrupted) | PMID 37382881

Protein type: RNA splicing; Spliceosome
UniProt: Q9BRD0
